Possible Homo sapiens genes, matched automatically to the figure's text: GPX4, DHODH, GCH1

Caption: Key pathways conferring resistance to ferroptosis. This diagram summarizes the principal endogenous defense systems that protect cells against ferroptosis. (A) The canonical System Xc–/GSH/GPX4 axis: The cystine/glutamate antiporter (System Xc–, composed of SLC7A11 and SLC3A2) imports cystine for glutathione (GSH) synthesis. GPX4 utilizes GSH to reduce lipid hydroperoxides (L-OOH) to non-toxic lipid alcohols (L-OH), thereby preventing lethal lipid peroxidation. Compounds like Orientin and Selenium can enhance this pathway. (B) Non-canonical parallel pathways: The FSP1/CoQ10 system on the plasma membrane regenerates the antioxidant ubiquinol (CoQ10H2) using NAD(P)H. The mitochondrial DHODH enzyme independently produces ubiquinol within the inner mitochondrial membrane. The GCH1/BH4 pathway suppresses ferroptosis in a GPX4-independent manner by promoting lipid remodeling. Together, these systems constitute a multi-layered antioxidant network that maintains cellular redox homeostasis and inhibits ferroptosis
Paper: Glucolipid metabolic disorders and ferroptosis in diabetic ulcers: pathogenic crossroads and therapeutic opportunities. Zaiying Yeerbao, et al. Front Endocrinol (Lausanne). 2026 Jan 28;17(NA). PMC12890650, F2
Pathway figure: Key pathways conferring resistance to ferroptosis
